Mechanisms of effects of ATRA/As2O3 on APL cells
All-trans retinoic acid/As2O3 combination yields a high quality remission and survival in newly diagnosed acute promyelocytic leukemia. Zhi-Xiang Shen, et al. Proc Natl Acad Sci U S A. 2004 Apr 13;101(15):5328-5335. PMC397380, F3

Potential mechanisms of effects of ATRA/As2O3 on APL cells. ATRA induces differentiation in two major pathways. First, ATRA disassociates corepressor from the PML-RARα/RXR complex and recruits CoA, leading to transcription of target genes. Secondly, ATRA regulates the cAMP-PKA signaling pathway, which may also lead to the transcription activation and finally the differentiation of APL cells. Besides, ATRA could modulate and degrade the PML-RARα oncoprotein as well. As2O3 exerts dose-dependent dual effects. Low dose (<0.5 μM) of As2O3 mediates differentiation of APL cells, which may cross-talk with PKA-cAMP-signaling pathway(s) and RAR/RXR signaling pathway(s) and may ultimately facilitate histone acetylation. On the other hand, a high dose of As2O3 initiates apoptosis by means of decreasing mitochondrial transmembrane potentials (Δψm), opening mitochondrial permeability transition pore (PTP) and releasing cytochrome c and other pre-apoptotic factors. It is of note that As2O3 can trigger the modulation and/or degradation of PML-RARα oncoprotein under a wide range of dosage. →, stimulation; ┤, inhibition; AIF, apoptosis-inducing factor; ANT, adenosine nucleotide translocator; Apaf-1, apoptosis-activating factor-1; CK, cytokinin; CoA, coactivator; CoR, corepressor; VDAC, voltage-dependent anion channel; PBR, peripheral benzidiazepine receptor; PTP, permeability transition pore; PKA, protein kinase A; ROS, reactive oxygen species; AC, acetylation.
